# Trophoblast cells
Organism: Homo sapiens
Source: Exocarta, tissue

Members (8):
- CD81, FN1, HSPA4, HSPD1, ICAM1, MICA, PDCD6IP, SERPINE1